Possible Homo sapiens genes, matched automatically to the figure's text: CAD, PCCB, IMPACT

Caption: Full pathway results and possible mechanism for disease-associated variant rs61791721 with gene annotation PCCB. rs61791721 (PCCB): The variant rs61791721 has gene assignment PCCB, which encodes a protein that catalyzes the conversion of propionyl-CoA to succinyl-CoA (supplementary expanded pathway Figure 7—figure supplement 1). The hypothesized mechanism is that the variant decreases PCCB activity, resulting in lower levels of succinyl-CoA and increased propionyl-CoA. The increased propionyl-CoA results in excess ammonium being produced because propionyl-CoA inhibits N-acetylglutamate synthase, which is an important cofactor for the enzyme (carbamoyl phosphate synthetase) that catalyzes the first step in the urea cycle for ammonium capture. Alanine is a reservoir for nitrogen waste so there is an increase in pyruvate and glutamate to alanine and alpha-ketoglutarate to capture the toxic ammonium (; ). More glycine is then broken down in response to the decrease in pyruvate levels and more glutamine is converted to glutamate, leading to a decrease in glycine and glutamine levels. Conversely, the increased levels of propionyl-CoA mean less valine and isoleucine need to be broken down, resulting in an increase in their levels. In addition, the increased alpha-ketoglutarate increases downstream citric acid cycle intermediates, meaning less tyrosine needs to be broken down to produce fumarate. Also in response to increased propionyl-CoA, fewer fatty acids are broken down, resulting in decreased acetyl-CoA, which is typically the downstream product, decreased citrate, which is one step downstream of acetyl-CoA, increased total fatty acid levels, and increased total triglyceride levels. This increase may stimulate the activity of HMG-CoA reductase and synthase, resulting in increased conversion of ketone bodies to acetoacetyl-CoA to HMG-CoA and cholesterol. This results in decreased levels of ketone bodies and increased HMG-CoA and cholesterol. Increased HMG-CoA leads to increased leucine, while increased cholesterol leads to an increase in low-density lipoprotein cholesterol (LDL-C) and a decrease in high-density lipoprotein cholesterol (HDL-C). While it is not necessarily intuitive that an increase in cholesterol levels would decrease HDL-C, it is possible that this increase activates the Rho A signal transduction pathway and suppresses peroxisome proliferator-activated receptor alpha, which then decreases the amount of ApoA1, as the reverse may explain why patients on statins may experience an increase in HDL-C despite a decrease in total cholesterol (). ApoA1 is an essential protein for HDL and thus a decrease in its levels would result in a decrease in HDL-C. We also found that PCCB was the strongest eGene in GTEx for rs61791721, with an effect shared across most tissues (). Note that we additionally ran GWAS for total triglycerides, total fatty acids, HDL-C, and LDL-C as part of the interpretation of the PCCB variant because they are important metabolites in the discussion of cardiometabolic disease ().
Paper: Integrative analysis of metabolite GWAS illuminates the molecular basis of pleiotropy and genetic correlation. Courtney J Smith, et al. eLife. 2022;11:e79348. PMC9536840, F7
Pathway figure: Full pathway results for PCCB
